E3 ubiquitin ligase: CNOT4 (CCR4-NOT transcription complex subunit 4)
Species: Homo sapiens
Database: UbiBrowser, known E3 ligase substrates
Description: E3 family: RING

Substrates (4):
- CNOT4 (CCR4-NOT transcription complex subunit 4): PMID 11823428
- KDM5C (lysine demethylase 5C): Finally, we show that human NOT4 can polyubiquitinate human JARID1C/SMCX, a homolog of Jhd2, suggesting that this is likely a conserved mechanism; PMID 19346402
- RBM15 (RNA binding motif protein 15): PMID 26575292
- YAP1 (Yes1 associated transcriptional regulator): PMID 22707721
